Periodontal Innate Immune Mechanisms Relevant to Atherosclerosis
Periodontal Innate Immune Mechanisms Relevant to Atherosclerosis. Salomon Amar, et al. Mol Oral Microbiol. ;30(3):171-185. PMC4420648, F1

As the bacterial load of P. gingivalis in the oral cavity increases Periodontal Disease becomes more severe. However, damage is not just limited to the oral cavity since local vasculature enables an entry point for bacteria, bacterial by-products, or inflammatory mediators (e.g. cytokines IL-1 or TNF-α). Bacteremia, common in periodontal disease due to dental work e.g. cleaning, flossing or surgery, effect both endothelium and macrophages by inducing homotolerance along the TLR pathway. However, since P. gingivalis is an invasive bacterium, mediated by its Fim protein, it has the ability to activate the cytosolic NODs through recognition of MDP, a fragment of peptidoglycan (PGN). In addition, various bacterial by-products, e.g. Lipopolysaccharide (LPS), can also activate both the endothelium and macrophages. Further, from the oral cavity a state of local inflammation exists and immune cells are constantly releasing inflammatory mediators into the circulation, these mediators, IL-1 or TNF-α, can activate both the endothelium and macrophages. Finally, activated endothelium and macrophages have been shown to exacerbate Atherosclerosis when coupled with a HFD.
